3-oxo-triacontanoyl-CoA (cpd40394) in ModelSEED biochemistry

formula C51H88N7O18P3S, charge -4; SMILES CCCCCCCCCCCCCCCCCCCCCCCCCCCC(=O)CC(=O)SCCNC(=O)CCNC(=O)[C@H](O)C(C)(C)COP(=O)([O-])OP(=O)([O-])OC[C@H]1O[C@@H](n2cnc3c(N)ncnc32)[C@H](O)[C@@H]1OP(=O)([O-])[O-]; InChIKey ZNUFFDLELVUGGI-XFQHPCEUSA-J

Synonyms: 3'-phosphonatoadenosine 5'-{3-[(3R)-3-hydroxy-2,2-dimethyl-4-oxo-4-{[3-({2-[(3-oxotriacontanoyl)sulfanyl]ethyl}amino)-3-oxopropyl]amino}butyl] diphosphate}; 3-ketomelissoyl-CoA(4-); 3-ketomelissoyl-coenzyme A(4-); 3-ketotriacontanoyl-coenzyme A(4-); 3-oxo-C30:0-CoA(4-); 3-oxomelissoyl-CoA; 3-oxomelissoyl-CoA(4-); 3-oxomelissoyl-coenzyme A(4-)

MetaCyc CPD-22008; ChEBI 74228

Formed in:
- H+ + Malonyl-CoA + octacosanoyl-CoA <=> CoA + CO2 + 3-oxo-triacontanoyl-CoA (rxn50548)
Consumed in:
- NADPH + H+ + 3-oxo-triacontanoyl-CoA <=> NADP + (3R)-hydroxytriacontanoyl-CoA (rxn50951)